SBML model, repository matthiaskoenig/sbmlutils: rbc (BOUNDS)

E.coli core DFBA model
Model version: 1
BOUNDS submodel
Submodel for dynamically calculating the flux bounds. The dynamically changing flux bounds are the input to the FBA model.
Description
This is a metabolism model of Homo sapiens in SBML format.
The content of this model has been carefully created in a manual research effort. This file has been exported from the software COBRApy and further processed with the JSBML-based ModelPolisher application.
Copyright © 2016 The Regents of the University of California.
Redistribution and use of any part of this model from BiGG Models knowledge-base, with or without modification, are permitted provided that the following conditions are met:
Redistributions of this SBML file must retain the above copyright notice, this list of conditions and the following disclaimer.
Redistributions in a different form must reproduce the above copyright notice, this list of conditions and the following disclaimer in the documentation and/or other materials provided with the distribution.
For specific licensing terms about this particular model and regulations of commercial use, see this model in BiGG Models knowledge-base.
References When using content from BiGG Models knowledge-base in your research works, please cite
King ZA, Lu JS, Dräger A, Miller PC, Federowicz S, Lerman JA, Ebrahim A, Palsson BO, and Lewis NE. (2015). BiGG Models: A platform for integrating, standardizing, and sharing genome-scale models. Nucl Acids Res. doi:10.1093/nar/gkv1049

Compartments: blood (size 1)

Species
- 3',5'-Cyclic GMP: symbol M_35cgmp_e; initial 1
- 3moxtyr c: symbol M_3moxtyr_e; initial 1
- 4pyrdx c: symbol M_4pyrdx_e; initial 1
- 5-Amino-4-oxopentanoate: symbol M_5aop_e; initial 1
- Acetate: symbol ac_e; initial 1
- Acetaldehyde: symbol acald_e; initial 1
- N-Acetylneuraminate: symbol acnam_e; initial 1
- Adenine: symbol ade_e; initial 1
- Adenosine: symbol adn_e; initial 1
- Adrnl c: symbol adrnl_e; initial 1
- L-Alanine: symbol ala__L_e; initial 1
- L-Arginine: symbol arg__L_e; initial 1
- L-Ascorbate: symbol ascb__L_e; initial 1
- Bilglcur c: symbol bilglcur_e; initial 1
- Calcium: symbol ca2_e; initial 1
- CAMP: symbol camp_e; initial 1
- Choline: symbol chol_e; initial 1
- Chloride: symbol cl_e; initial 1
- Carbon monoxide: symbol co_e; initial 1
- CO2: symbol co2_e; initial 1
- L-Cysteine: symbol cys__L_e; initial 1
- Dhdascb c: symbol dhdascb_e; initial 1
- Dopamine: symbol dopa_e; initial 1
- Ethanolamine: symbol etha_e; initial 1
- Fe2+: symbol fe2_e; initial 1
- D-Fructose: symbol fru_e; initial 1
- Fumarate: symbol fum_e; initial 1
- D-Galactose: symbol gal_e; initial 1
- D-Glucosamine: symbol gam_e; initial 1
- D-Glucose: symbol glc__D_e; initial 1
- L-Glutamine: symbol gln__L_e; initial 1
- 5 L Glutamyl L alanine C8H13N2O5: symbol gluala_e; initial 1
- Glycine: symbol gly_e; initial 1
- Glycerol: symbol glyc_e; initial 1
- Oxidized glutathione: symbol gthox_e; initial 1
- H+: symbol h_e; initial 1
- H2O: symbol h2o_e; initial 1
- Hydrogen peroxide: symbol h2o2_e; initial 1
- Bicarbonate: symbol hco3_e; initial 1
- L-Homocysteine: symbol hcys__L_e; initial 1
- Hexadecanoate (n-C16:0): symbol hdca_e; initial 1
- Hypoxanthine: symbol hxan_e; initial 1
- Inosine: symbol ins_e; initial 1
- Potassium: symbol k_e; initial 1
- D-Lactate: symbol lac__D_e; initial 1
- L-Lactate: symbol lac__L_e; initial 1
- LeuktrA4 c: symbol leuktrA4_e; initial 1
- LeuktrB4 c: symbol leuktrB4_e; initial 1
- Lnlc c: symbol lnlc_e; initial 1
- L-Malate: symbol mal__L_e; initial 1
- D-Mannose: symbol man_e; initial 1
- Mepi c: symbol mepi_e; initial 1
- L-Methionine: symbol met__L_e; initial 1
- Sodium: symbol na1_e; initial 1
- Nicotinate: symbol nac_e; initial 1
- Nicotinamide: symbol ncam_e; initial 1
- Ammonium: symbol nh4_e; initial 1
- Normete  L c: symbol normete__L_e; initial 1
- Nrpphr c: symbol nrpphr_e; initial 1
- O2: symbol o2_e; initial 1
- Octadecenoate (n-C18:1): symbol ocdcea_e; initial 1
- Orotate: symbol orot_e; initial 1
- L-Phenylalanine: symbol phe__L_e; initial 1
- Phosphate: symbol pi_e; initial 1
- Putrescine: symbol ptrc_e; initial 1
- Pyridoxamine: symbol pydam_e; initial 1
- Pyridoxal: symbol pydx_e; initial 1
- Pyridoxine: symbol pydxn_e; initial 1
- Pyruvate: symbol pyr_e; initial 1
- Riboflavin: symbol ribflv_e; initial 1
- Spermidine: symbol spmd_e; initial 1
- Spermine C10H30N4: symbol sprm_e; initial 1
- Thiamin: symbol thm_e; initial 1
- Thiamin monophosphate: symbol thmmp_e; initial 1
- Urea: symbol urea_e; initial 1
- Uridine: symbol uri_e; initial 1

Rules and equations
- lb_EX_M_35cgmp_e = max(fbalb_EX_M_35cgmp_e, (-blood) * M_35cgmp_e / dt)
- lb_EX_M_3moxtyr_e = max(fbalb_EX_M_3moxtyr_e, (-blood) * M_3moxtyr_e / dt)
- lb_EX_M_4pyrdx_e = max(fbalb_EX_M_4pyrdx_e, (-blood) * M_4pyrdx_e / dt)
- lb_EX_M_5aop_e = max(fbalb_EX_M_5aop_e, (-blood) * M_5aop_e / dt)
- lb_EX_ac_e = max(fbalb_EX_ac_e, (-blood) * ac_e / dt)
- lb_EX_acald_e = max(fbalb_EX_acald_e, (-blood) * acald_e / dt)
- lb_EX_acnam_e = max(fbalb_EX_acnam_e, (-blood) * acnam_e / dt)
- lb_EX_ade_e = max(fbalb_EX_ade_e, (-blood) * ade_e / dt)
- lb_EX_adn_e = max(fbalb_EX_adn_e, (-blood) * adn_e / dt)
- lb_EX_adrnl_e = max(fbalb_EX_adrnl_e, (-blood) * adrnl_e / dt)
- lb_EX_ala__L_e = max(fbalb_EX_ala__L_e, (-blood) * ala__L_e / dt)
- lb_EX_arg__L_e = max(fbalb_EX_arg__L_e, (-blood) * arg__L_e / dt)
- lb_EX_ascb__L_e = max(fbalb_EX_ascb__L_e, (-blood) * ascb__L_e / dt)
- lb_EX_bilglcur_e = max(fbalb_EX_bilglcur_e, (-blood) * bilglcur_e / dt)
- lb_EX_ca2_e = max(fbalb_EX_ca2_e, (-blood) * ca2_e / dt)
- lb_EX_camp_e = max(fbalb_EX_camp_e, (-blood) * camp_e / dt)
- lb_EX_chol_e = max(fbalb_EX_chol_e, (-blood) * chol_e / dt)
- lb_EX_cl_e = max(fbalb_EX_cl_e, (-blood) * cl_e / dt)
- lb_EX_co_e = max(fbalb_EX_co_e, (-blood) * co_e / dt)
- lb_EX_co2_e = max(fbalb_EX_co2_e, (-blood) * co2_e / dt)
- lb_EX_cys__L_e = max(fbalb_EX_cys__L_e, (-blood) * cys__L_e / dt)
- lb_EX_dhdascb_e = max(fbalb_EX_dhdascb_e, (-blood) * dhdascb_e / dt)
- lb_EX_dopa_e = max(fbalb_EX_dopa_e, (-blood) * dopa_e / dt)
- lb_EX_etha_e = max(fbalb_EX_etha_e, (-blood) * etha_e / dt)
- lb_EX_fe2_e = max(fbalb_EX_fe2_e, (-blood) * fe2_e / dt)
- lb_EX_fru_e = max(fbalb_EX_fru_e, (-blood) * fru_e / dt)
- lb_EX_fum_e = max(fbalb_EX_fum_e, (-blood) * fum_e / dt)
- lb_EX_gal_e = max(fbalb_EX_gal_e, (-blood) * gal_e / dt)
- lb_EX_gam_e = max(fbalb_EX_gam_e, (-blood) * gam_e / dt)
- lb_EX_glc__D_e = max(fbalb_EX_glc__D_e, (-blood) * glc__D_e / dt)
- lb_EX_gln__L_e = max(fbalb_EX_gln__L_e, (-blood) * gln__L_e / dt)
- lb_EX_gluala_e = max(fbalb_EX_gluala_e, (-blood) * gluala_e / dt)
- lb_EX_gly_e = max(fbalb_EX_gly_e, (-blood) * gly_e / dt)
- lb_EX_glyc_e = max(fbalb_EX_glyc_e, (-blood) * glyc_e / dt)
- lb_EX_gthox_e = max(fbalb_EX_gthox_e, (-blood) * gthox_e / dt)
- lb_EX_h_e = max(fbalb_EX_h_e, (-blood) * h_e / dt)
- lb_EX_h2o_e = max(fbalb_EX_h2o_e, (-blood) * h2o_e / dt)
- lb_EX_h2o2_e = max(fbalb_EX_h2o2_e, (-blood) * h2o2_e / dt)
- lb_EX_hco3_e = max(fbalb_EX_hco3_e, (-blood) * hco3_e / dt)
- lb_EX_hcys__L_e = max(fbalb_EX_hcys__L_e, (-blood) * hcys__L_e / dt)
- lb_EX_hdca_e = max(fbalb_EX_hdca_e, (-blood) * hdca_e / dt)
- lb_EX_hxan_e = max(fbalb_EX_hxan_e, (-blood) * hxan_e / dt)
- lb_EX_ins_e = max(fbalb_EX_ins_e, (-blood) * ins_e / dt)
- lb_EX_k_e = max(fbalb_EX_k_e, (-blood) * k_e / dt)
- lb_EX_lac__D_e = max(fbalb_EX_lac__D_e, (-blood) * lac__D_e / dt)
- lb_EX_lac__L_e = max(fbalb_EX_lac__L_e, (-blood) * lac__L_e / dt)
- lb_EX_leuktrA4_e = max(fbalb_EX_leuktrA4_e, (-blood) * leuktrA4_e / dt)
- lb_EX_leuktrB4_e = max(fbalb_EX_leuktrB4_e, (-blood) * leuktrB4_e / dt)
- lb_EX_lnlc_e = max(fbalb_EX_lnlc_e, (-blood) * lnlc_e / dt)
- lb_EX_mal__L_e = max(fbalb_EX_mal__L_e, (-blood) * mal__L_e / dt)
- lb_EX_man_e = max(fbalb_EX_man_e, (-blood) * man_e / dt)
- lb_EX_mepi_e = max(fbalb_EX_mepi_e, (-blood) * mepi_e / dt)
- lb_EX_met__L_e = max(fbalb_EX_met__L_e, (-blood) * met__L_e / dt)
- lb_EX_na1_e = max(fbalb_EX_na1_e, (-blood) * na1_e / dt)
- lb_EX_nac_e = max(fbalb_EX_nac_e, (-blood) * nac_e / dt)
- lb_EX_ncam_e = max(fbalb_EX_ncam_e, (-blood) * ncam_e / dt)
- lb_EX_nh4_e = max(fbalb_EX_nh4_e, (-blood) * nh4_e / dt)
- lb_EX_normete__L_e = max(fbalb_EX_normete__L_e, (-blood) * normete__L_e / dt)
- lb_EX_nrpphr_e = max(fbalb_EX_nrpphr_e, (-blood) * nrpphr_e / dt)
- lb_EX_o2_e = max(fbalb_EX_o2_e, (-blood) * o2_e / dt)
- lb_EX_ocdcea_e = max(fbalb_EX_ocdcea_e, (-blood) * ocdcea_e / dt)
- lb_EX_orot_e = max(fbalb_EX_orot_e, (-blood) * orot_e / dt)
- lb_EX_phe__L_e = max(fbalb_EX_phe__L_e, (-blood) * phe__L_e / dt)
- lb_EX_pi_e = max(fbalb_EX_pi_e, (-blood) * pi_e / dt)
- lb_EX_ptrc_e = max(fbalb_EX_ptrc_e, (-blood) * ptrc_e / dt)
- lb_EX_pydam_e = max(fbalb_EX_pydam_e, (-blood) * pydam_e / dt)
- lb_EX_pydx_e = max(fbalb_EX_pydx_e, (-blood) * pydx_e / dt)
- lb_EX_pydxn_e = max(fbalb_EX_pydxn_e, (-blood) * pydxn_e / dt)
- lb_EX_pyr_e = max(fbalb_EX_pyr_e, (-blood) * pyr_e / dt)
- lb_EX_ribflv_e = max(fbalb_EX_ribflv_e, (-blood) * ribflv_e / dt)
- lb_EX_spmd_e = max(fbalb_EX_spmd_e, (-blood) * spmd_e / dt)
- lb_EX_sprm_e = max(fbalb_EX_sprm_e, (-blood) * sprm_e / dt)
- lb_EX_thm_e = max(fbalb_EX_thm_e, (-blood) * thm_e / dt)
- lb_EX_thmmp_e = max(fbalb_EX_thmmp_e, (-blood) * thmmp_e / dt)
- lb_EX_urea_e = max(fbalb_EX_urea_e, (-blood) * urea_e / dt)
- lb_EX_uri_e = max(fbalb_EX_uri_e, (-blood) * uri_e / dt)

Functions
- max(x, y) = {x if x > y; otherwise y}
- min(x, y) = {x if x < y; otherwise y}

Parameters
dt = 0.1 3600*second; ub_EX_M_35cgmp_e = 0.024 10^-3 mole 3600*second^-1; ub_EX_M_3moxtyr_e = 0.0324 10^-3 mole 3600*second^-1; ub_EX_M_4pyrdx_e = 0.000383 10^-3 mole 3600*second^-1; ub_EX_M_5aop_e = 0 10^-3 mole 3600*second^-1; ub_EX_ac_e = 3.74e-05 10^-3 mole 3600*second^-1; ub_EX_acald_e = 10 10^-3 mole 3600*second^-1; ub_EX_acnam_e = 0 10^-3 mole 3600*second^-1; ub_EX_ade_e = 0.01 10^-3 mole 3600*second^-1; ub_EX_adn_e = 0.014 10^-3 mole 3600*second^-1; ub_EX_adrnl_e = 0 10^-3 mole 3600*second^-1; ub_EX_ala__L_e = 0.08 10^-3 mole 3600*second^-1
ub_EX_arg__L_e = 0 10^-3 mole 3600*second^-1; ub_EX_ascb__L_e = 0.1111 10^-3 mole 3600*second^-1; ub_EX_bilglcur_e = 0.0025 10^-3 mole 3600*second^-1; ub_EX_ca2_e = 10 10^-3 mole 3600*second^-1; ub_EX_camp_e = 0.024 10^-3 mole 3600*second^-1; ub_EX_chol_e = 0 10^-3 mole 3600*second^-1; ub_EX_cl_e = 10 10^-3 mole 3600*second^-1; ub_EX_co_e = 0.0025 10^-3 mole 3600*second^-1; ub_EX_co2_e = 5.33854 10^-3 mole 3600*second^-1; ub_EX_cys__L_e = 0 10^-3 mole 3600*second^-1; ub_EX_dhdascb_e = 0 10^-3 mole 3600*second^-1; ub_EX_dopa_e = 0 10^-3 mole 3600*second^-1
ub_EX_etha_e = 0 10^-3 mole 3600*second^-1; ub_EX_fe2_e = 10 10^-3 mole 3600*second^-1; ub_EX_fru_e = 1.12 10^-3 mole 3600*second^-1; ub_EX_fum_e = 0.5 10^-3 mole 3600*second^-1; ub_EX_gal_e = 0 10^-3 mole 3600*second^-1; ub_EX_gam_e = 0 10^-3 mole 3600*second^-1; ub_EX_glc__D_e = 0 10^-3 mole 3600*second^-1; ub_EX_gln__L_e = 10 10^-3 mole 3600*second^-1; ub_EX_gluala_e = 0 10^-3 mole 3600*second^-1; ub_EX_gly_e = 0 10^-3 mole 3600*second^-1; ub_EX_glyc_e = 0 10^-3 mole 3600*second^-1; ub_EX_gthox_e = 0.04 10^-3 mole 3600*second^-1
ub_EX_h_e = 10 10^-3 mole 3600*second^-1; ub_EX_h2o_e = 10 10^-3 mole 3600*second^-1; ub_EX_h2o2_e = 0.000611 10^-3 mole 3600*second^-1; ub_EX_hco3_e = 5.87112 10^-3 mole 3600*second^-1; ub_EX_hcys__L_e = 0.01 10^-3 mole 3600*second^-1; ub_EX_hdca_e = 0 10^-3 mole 3600*second^-1; ub_EX_hxan_e = 0.024 10^-3 mole 3600*second^-1; ub_EX_ins_e = 0.024 10^-3 mole 3600*second^-1; ub_EX_k_e = 10 10^-3 mole 3600*second^-1; ub_EX_lac__D_e = 1.46778 10^-3 mole 3600*second^-1; ub_EX_lac__L_e = 3.67559 10^-3 mole 3600*second^-1; ub_EX_leuktrA4_e = 0 10^-3 mole 3600*second^-1
ub_EX_leuktrB4_e = 2.4e-06 10^-3 mole 3600*second^-1; ub_EX_lnlc_e = 0 10^-3 mole 3600*second^-1; ub_EX_mal__L_e = 0.25 10^-3 mole 3600*second^-1; ub_EX_man_e = 0 10^-3 mole 3600*second^-1; ub_EX_mepi_e = 0.0378 10^-3 mole 3600*second^-1; ub_EX_met__L_e = 0 10^-3 mole 3600*second^-1; ub_EX_na1_e = 10 10^-3 mole 3600*second^-1; ub_EX_nac_e = 0 10^-3 mole 3600*second^-1; ub_EX_ncam_e = 0.001 10^-3 mole 3600*second^-1; ub_EX_nh4_e = 0.0341474 10^-3 mole 3600*second^-1; ub_EX_normete__L_e = 0.0288 10^-3 mole 3600*second^-1; ub_EX_nrpphr_e = 0 10^-3 mole 3600*second^-1
ub_EX_o2_e = 5.00008 10^-3 mole 3600*second^-1; ub_EX_ocdcea_e = 0 10^-3 mole 3600*second^-1; ub_EX_orot_e = 0 10^-3 mole 3600*second^-1; ub_EX_phe__L_e = 10 10^-3 mole 3600*second^-1; ub_EX_pi_e = 0 10^-3 mole 3600*second^-1; ub_EX_ptrc_e = 0.1152 10^-3 mole 3600*second^-1; ub_EX_pydam_e = 0 10^-3 mole 3600*second^-1; ub_EX_pydx_e = 0.000228 10^-3 mole 3600*second^-1; ub_EX_pydxn_e = 0.000255 10^-3 mole 3600*second^-1; ub_EX_pyr_e = 3.6756 10^-3 mole 3600*second^-1; ub_EX_ribflv_e = 10 10^-3 mole 3600*second^-1; ub_EX_spmd_e = 0.08 10^-3 mole 3600*second^-1
ub_EX_sprm_e = 0.0400001 10^-3 mole 3600*second^-1; ub_EX_thm_e = 0 10^-3 mole 3600*second^-1; ub_EX_thmmp_e = 6e-05 10^-3 mole 3600*second^-1; ub_EX_urea_e = 0.1152 10^-3 mole 3600*second^-1; ub_EX_uri_e = 0.01 10^-3 mole 3600*second^-1; fbalb_EX_M_35cgmp_e = 0 10^-3 mole 3600*second^-1; fbalb_EX_M_3moxtyr_e = 0 10^-3 mole 3600*second^-1; fbalb_EX_M_4pyrdx_e = 0 10^-3 mole 3600*second^-1; fbalb_EX_M_5aop_e = -0.02 10^-3 mole 3600*second^-1; fbalb_EX_ac_e = 0 10^-3 mole 3600*second^-1; fbalb_EX_acald_e = -10 10^-3 mole 3600*second^-1; fbalb_EX_acnam_e = -3.74e-05 10^-3 mole 3600*second^-1
fbalb_EX_ade_e = -0.014 10^-3 mole 3600*second^-1; fbalb_EX_adn_e = -0.01 10^-3 mole 3600*second^-1; fbalb_EX_adrnl_e = -0.0378 10^-3 mole 3600*second^-1; fbalb_EX_ala__L_e = 0 10^-3 mole 3600*second^-1; fbalb_EX_arg__L_e = -0.1152 10^-3 mole 3600*second^-1; fbalb_EX_ascb__L_e = 0 10^-3 mole 3600*second^-1; fbalb_EX_bilglcur_e = 0 10^-3 mole 3600*second^-1; fbalb_EX_ca2_e = -10 10^-3 mole 3600*second^-1; fbalb_EX_camp_e = 0 10^-3 mole 3600*second^-1; fbalb_EX_chol_e = -0.012 10^-3 mole 3600*second^-1; fbalb_EX_cl_e = -10 10^-3 mole 3600*second^-1; fbalb_EX_co_e = 0 10^-3 mole 3600*second^-1
fbalb_EX_co2_e = -5.87112 10^-3 mole 3600*second^-1; fbalb_EX_cys__L_e = -0.08 10^-3 mole 3600*second^-1; fbalb_EX_dhdascb_e = -0.1111 10^-3 mole 3600*second^-1; fbalb_EX_dopa_e = -0.0324 10^-3 mole 3600*second^-1; fbalb_EX_etha_e = -0.012 10^-3 mole 3600*second^-1; fbalb_EX_fe2_e = -10 10^-3 mole 3600*second^-1; fbalb_EX_fru_e = -0.0075 10^-3 mole 3600*second^-1; fbalb_EX_fum_e = -0.25 10^-3 mole 3600*second^-1; fbalb_EX_gal_e = -0.3169 10^-3 mole 3600*second^-1; fbalb_EX_gam_e = -1e-05 10^-3 mole 3600*second^-1; fbalb_EX_glc__D_e = -1.12 10^-3 mole 3600*second^-1; fbalb_EX_gln__L_e = -10 10^-3 mole 3600*second^-1
fbalb_EX_gluala_e = -0.08 10^-3 mole 3600*second^-1; fbalb_EX_gly_e = -0.08 10^-3 mole 3600*second^-1; fbalb_EX_glyc_e = -0.012 10^-3 mole 3600*second^-1; fbalb_EX_gthox_e = 0 10^-3 mole 3600*second^-1; fbalb_EX_h_e = -0.90045 10^-3 mole 3600*second^-1; fbalb_EX_h2o_e = -6.4568 10^-3 mole 3600*second^-1; fbalb_EX_h2o2_e = -10 10^-3 mole 3600*second^-1; fbalb_EX_hco3_e = -0.0825 10^-3 mole 3600*second^-1; fbalb_EX_hcys__L_e = 0 10^-3 mole 3600*second^-1; fbalb_EX_hdca_e = -0.012 10^-3 mole 3600*second^-1; fbalb_EX_hxan_e = 0 10^-3 mole 3600*second^-1; fbalb_EX_ins_e = 0 10^-3 mole 3600*second^-1
fbalb_EX_k_e = -10 10^-3 mole 3600*second^-1; fbalb_EX_lac__D_e = 0 10^-3 mole 3600*second^-1; fbalb_EX_lac__L_e = 0 10^-3 mole 3600*second^-1; fbalb_EX_leuktrA4_e = -2.4e-06 10^-3 mole 3600*second^-1; fbalb_EX_leuktrB4_e = 0 10^-3 mole 3600*second^-1; fbalb_EX_lnlc_e = -0.006 10^-3 mole 3600*second^-1; fbalb_EX_mal__L_e = -0.5 10^-3 mole 3600*second^-1; fbalb_EX_man_e = -0.01 10^-3 mole 3600*second^-1; fbalb_EX_mepi_e = 0 10^-3 mole 3600*second^-1; fbalb_EX_met__L_e = -0.01 10^-3 mole 3600*second^-1; fbalb_EX_na1_e = -10 10^-3 mole 3600*second^-1; fbalb_EX_nac_e = -0.001 10^-3 mole 3600*second^-1
fbalb_EX_ncam_e = 0 10^-3 mole 3600*second^-1; fbalb_EX_nh4_e = -0.001 10^-3 mole 3600*second^-1; fbalb_EX_normete__L_e = 0 10^-3 mole 3600*second^-1; fbalb_EX_nrpphr_e = -0.0288 10^-3 mole 3600*second^-1; fbalb_EX_o2_e = -0.094361 10^-3 mole 3600*second^-1; fbalb_EX_ocdcea_e = -0.006 10^-3 mole 3600*second^-1; fbalb_EX_orot_e = -0.01 10^-3 mole 3600*second^-1; fbalb_EX_phe__L_e = -10 10^-3 mole 3600*second^-1; fbalb_EX_pi_e = -1.3047 10^-3 mole 3600*second^-1; fbalb_EX_ptrc_e = 0 10^-3 mole 3600*second^-1; fbalb_EX_pydam_e = -0.0001 10^-3 mole 3600*second^-1; fbalb_EX_pydx_e = -0.000155 10^-3 mole 3600*second^-1
fbalb_EX_pydxn_e = -0.000128 10^-3 mole 3600*second^-1; fbalb_EX_pyr_e = 0 10^-3 mole 3600*second^-1; fbalb_EX_ribflv_e = -10 10^-3 mole 3600*second^-1; fbalb_EX_spmd_e = 0 10^-3 mole 3600*second^-1; fbalb_EX_sprm_e = 0 10^-3 mole 3600*second^-1; fbalb_EX_thm_e = -6e-05 10^-3 mole 3600*second^-1; fbalb_EX_thmmp_e = 0 10^-3 mole 3600*second^-1; fbalb_EX_urea_e = 0 10^-3 mole 3600*second^-1; fbalb_EX_uri_e = 0 10^-3 mole 3600*second^-1